WNT signalling KEGG pathway consisting of three subpathways with the genes on the microarray encircled (A) and expression profiles of genes during porcine myogenesis (B)
Biochemical pathways analysis of microarray results: regulation of myogenesis in pigs. Marinus FW te Pas, et al. BMC Dev Biol. 2007;7:66-66. PMC1919358, F5

The WNT signalling KEGG pathway consisting of three subpathways with the genes on the microarray encircled (A) and expression profiles of genes during porcine myogenesis (B). The expression profiles indicate the gestational age at the X-axis and the expression profile as indicated by the differential expression on the microarray on the Y-axis. All genes on the microarray are located on the top subpathway directed to influence the cell cycle, i.e. proliferation of myoblasts in myogenesis.

Text mining of the figure suggests these Homo sapiens genes: CTNNB1, CSNK2B, TCF3
Text mining of the figure suggests these Mus musculus genes: Ctnnb1, Csnk2b, Tcf3, Wnt1, Wnt3
